Organism: Saccharomyces cerevisiae S288C
EC: 1.1.1.38

## Reactions catalysed
Pyruvic acid + Carbon dioxide + NADH + Hydrogen Ion <=> L-Malic acid + NAD
NADH + Hydrogen Ion + Oxalacetic acid <=> L-Malic acid + NAD

Enzyme or complex: malate dehydrogenase (MAE1, UniProt P36013)